L-arginine degradation via ADI pathway in Rhizobium etli (strain CIAT 652)

Class: Amino-acid degradation

Sub-pathway: carbamoyl phosphate from L-arginine
Step 1 of 2: Arginine deiminase, gene arcA (RHECIAT_CH0000128), UniProt B3PWQ6, EC 3.5.3.6
  L-arginine + H2O = L-citrulline + NH4(+) [RHEA:19597]
  Location: Cytoplasm
  Evidence for the pathway: by sequence model
